Reaction: (2E)-3-methylhex-2-enoate + L-glutamine = N(2)-[(2E)-3-methylhex-2-enoyl]-L-glutaminate + H2O
Mass and charge balanced.
Compounds:
- (2E)-3-methylhex-2-enoate (MNXM28021; chebi:143558), C7H11O2, charge -1, SMILES CCC/C(C)=C/C(=O)[O-]
- L-glutamine (MNXM37; chebi:58359), C5H10N2O3, charge 0, SMILES NC(=O)CC[C@H]([NH3+])C(=O)[O-]
- N(2)-[(2E)-3-methylhex-2-enoyl]-L-glutaminate (MNXM747271; chebi:143557), C12H19N2O4, charge -1, SMILES CCC/C(C)=C/C(=O)N[C@@H](CCC(N)=O)C(=O)[O-]
- H2O (WATER; mnx:WATER), H2O, charge 0, SMILES [H]O[H]

The same reaction in each source database:
- MetaCyc: Nalpha-[(2E)-3-methylhex-2-enoyl]-L-glutamine + H2O => (2E)-3-methylhex-2-enoate + L-glutamine
- Rhea: N(2)-[(2E)-3-methylhex-2-enoyl]-L-glutaminate + H2O = (2E)-3-methylhex-2-enoate + L-glutamine
- ModelSEED: H2O + Nalpha-[(2E)-3-methylhex-2-enoyl]-L-glutamine = L-Glutamine + (2E)-3-methylhex-2-enoate

Names: N(alpha)-acyl-L-glutamine aminoacylase
EC numbers: 3.5.1.133 (N(alpha)-acyl-L-glutamine aminoacylase)
Source identifiers: MetaCyc RXN-19539, Rhea 60040, ModelSEED rxn45554
MetaNetX MNXR171427
